# The Hapless2 Male Gamete Fusion Factor (Fusexin) Family (TC 1.N.3)

Transporter Classification Database family. Class 1: Channels/Pores; subclass 1.N: . 7 transport systems.

1.N.3.1.1  Hapless 2, HAP-2 of 705 aas and 2 TMSs, one N-terminal and one near the C-terminus. More TMSs giving hydrophobic peaks of lesser size may be present. Essential for pollen tube guidance, successful gamete attachment and fertilization (von Besser et al. 2006; Mori et al. 2006; Wong et al. 2010).
Example: HAP-2 of Arabidopsis thaliana (Mouse-ear cress)
Substrates: molecule, macromolecule
Protein: HAP2 (F4JP36) - Protein HAPLESS 2 - Arabidopsis thaliana (Mouse-ear cress) - 1 TMS - Endoplasmic reticulum membrane / Single-pass membrane protein
Structures: 5OW3

1.N.3.1.2  HAP-2 of 952 aas with 2 or more TMSs (Steele and Dana 2009).
Example: HAP-2 of Amphimedon queenslandica (Sponge)
Substrates: molecule, macromolecule
Protein: I1FNA7 - Uncharacterized protein - Amphimedon queenslandica (Sponge) - 4 TMS

1.N.3.1.3  Male gamete fusion factor, HAP-2 of 742 aas and at least 2 TMSs. HAP2 is expressed in all seven mating types of T. thermophila and fertility is only blocked when the gene is deleted from both cells of a mating pair. HAP2 deletion strains of complementary mating types can recognize one another and form pairs, but pair stability is compromised and membrane pore formation at the nuclear exchange junction is blocked (Cole et al. 2014). Cole et al. 2014 proposed a model in which each of the several hundred membrane pores established at the conjugation junction of mating Tetrahymena represents the equivalent of a male/female interface, and that pore formation is driven on both sides of the junction by the presence of HAP2.
Example: HAP-2 of Tetrahymena thermophila
Substrates: molecule, macromolecule
Protein: TTHERM_01075640 (Q22C76) - Male gamete fusion factor - Tetrahymena thermophila (strain SB210) - 2 TMS

1.N.3.1.4  Uncharacterized protein of 821 aas and 2 TMSs.
Example: UP of Vitrella brassicaformis
Protein: CEM12681.1 - unnamed protein product - Vitrella brassicaformis CCMP3155 - 1 TMS

1.N.3.1.5  HAP2-B-like isoform X2 protein of 708 aas and 2 TMSs.
Example: HAP2-B of Parasteatoda tepidariorum (House spider) (Achaearanea tepidariorum)
Substrates: molecule, macromolecule
Protein: XP_015927894 - XP_015927894.1 PREDICTED: protein HAPLESS 2-B-like isoform X2 - Parasteatoda tepidariorum - 3 TMS

1.N.3.1.6  Hapless 2, HAP2 or GCS1 of 1139 aas and 1 TMS. HAP2, an Arabidopsis sterility protein, localizes at the fusion site of Chlamydomonas minus gametes and mediates formation of tight prefusion membrane attachments with their respective gamete partners (Fédry et al. 2017). Membrane dye experiments show that HAP2 is essential for membrane merger (Liu et al. 2008). This protein may be essential for gamete fusion in animals, plants, fungi and protists (Ning et al. 2013). X-ray crystallographic studies reveal homology to class II viral membrane fusion proteins. Targeting the segment corresponding to the fusion loop by mutagenesis or by antibodies blocks gamete fusion (Fédry et al. 2017).
Example: HAP2 of Chlamydomonas reinhardtii (Chlamydomonas smithii)
Protein: HAP2 (A4GRC6) - Hapless 2 - Chlamydomonas reinhardtii (Chlamydomonas smithii) - 1 TMS - Cell membrane / Single-pass type I membrane protein
Structures: 5MF1, 6DBS, 6E18

1.N.3.1.7  HAP2 of 812 aas and 1-3 TMSs. Functions in gamete fusion as does HAP2 in Chlamydomonas (TC# 1.N.3.6) (Liu et al. 2008; Fédry et al. 2017).
Example: HAP2 of Plasmodium berghei
Protein: HAP2 (Q4YCF6) - Hapless 2 - Plasmodium berghei (strain Anka) - 3 TMS - Cell membrane / Single-pass type I membrane protein